Possible Homo sapiens genes, matched automatically to the figure's text: PARTICL, CD274, SOAT1, STAT1, STAT2, STAT3, STAT4, STAT6, STAT5A, STAT5B, JAK1, JAK2, JAK3, TYK2, CD8A, CD8B, VEGFA, VEGFB, VEGFC, VEGFD, PGF, MMP2, CD4, ELK3, EPHB1, SLC6A2, IL17A, IL6, IL12A, IL12B, IL37, IL23A, MMP9, IL1B, CSF2, NELFCD, TNFSF13B, TNFSF13, ANP32B

Caption: Cellular and molecular pathogenesis of GCA. Cells of the innate and adaptive immune system and the vascular wall contribute to the pathogenesis of GCA. Adventitious dendritic cells are activated by unknown molecules of microbial and/or cellular origin. Dendritic cells in GCA are typically defective in the expression of the immunosuppressive surface molecule PD-L1, as indicated in the figure by the red cross. Dendritic cells produce IL-12, which promotes the differentiation of Th1 cells, and Il-6 and IL-23, which contribute to the differentiation and stabilization of the phenotype of Th17 cells. T lymphocytes are activated by both dendritic cells and B lymphocytes through the presentation of a putative antigen. Th1 cells produce IFN-γ and GM-CSF, while Th17 cells produce IL-17. These cytokines activate M1 and M1 macrophages, which in turn produce MMP-9, IL1-β, and ROS, contributing to media destruction. Some macrophages, unable to kill the phagocytosed material, transform into giant cells. CD4+ and CD8+ Treg cells participate in the inflammatory reaction, being deficient in their immunosuppressive function, as indicated by the stop symbol. CD8+ cytotoxic T cells and neutrophils producing proinflammatory cytokines and NETs play an additional role in the pathogenesis of GCA. At the vascular level, damaged VSMCs produce VEGF, PDGF, endothelin-1, and MMP-2, which promote their differentiation into myofibroblasts. These cells cause thickening of the intima and subsequent vascular stenosis. Many cytokines recognize JAK-associated receptors and amplify the inflammatory cascade through the activation of the JAK/STAT signaling pathway. T and B cells aggregate to form tertiary follicular structures (ATLO), whereas T cells and macrophages are the main components of granulomas. The light-yellow boxes show the main drugs available to date that inhibit the various factors involved in the pathogenesis of GCA, as indicated by the thin arrows. Of these, only tocilizumab has been officially approved for the treatment of this vasculitis
Paper: Giant Cell Arteritis: Advances in Understanding Pathogenesis and Implications for Clinical Practice. Marino Paroli, et al. Cells. 2024 Feb;13(3). PMC10855045, F1
Pathway figure: Cellular and molecular pathogenesis of GCA
